CAPN1
Type: protein
Organism: Homo sapiens
Identifier: P07384
Protein name: Calpain-1 catalytic subunit

Curated causal relations that act on it:
1. calcium(2+) (small molecule) up-regulates the activity of CAPN1 by chemical activation.
  Evidence (PMID 25969760; Homo sapiens, Alzheimer disease specific cell type): The data obtained from those studies suggest that the mechanisms leading to the formation of the hallmark lesions of AD might be linked. One of such mechanisms seems to be the dysregulation of calcium homeostasis that results in the abnormal activation of calpains. Calpains are a family of Ca2+-dependent cysteine proteases that play a key role in multiple cell functions including cell development, differentiation and proliferation, axonal guidance, growth cone motility, and cell death, among others.
2. CAST (Calpastatin) down-regulates the activity of CAPN1 by binding.
  Evidence (PMID 25969760; Homo sapiens, Alzheimer disease specific cell type): In addition to Ca2+, calpastatin has a key role in the regulation of calpain. Calpastatin, a heat-stable protein ranging from ~70 to ~140 kDa of apparent molecular weight depending on the cell type, is considered a specific endogenous inhibitor of calpains The calpastatin molecule contains four inhibitory units [75–77]. Each of these units binds to one calpain molecule [75–77]. Therefore, the ratio calpain/calpastatin plays a key role in the regulation of calpain activity [78–80]. The inhibitory effect of calpastatin requires Ca2+-dependent high-affinity binding to three sites of calpain